Organism: Homo sapiens (Human)

Member: Activating molecule in BECN1-regulated autophagy protein 1, gene AMBRA1, UniProt Q9C0C7
  Location: Endoplasmic reticulum. Cytoplasm, cytoskeleton. Cytoplasmic vesicle, autophagosome. Mitochondrion. Cytoplasm, cytosol. Nucleus. Cell junction, focal adhesion
  Function: Substrate-recognition component of a DCX (DDB1-CUL4-X-box) E3 ubiquitin-protein ligase complex involved in cell cycle control and autophagy (PubMed:20921139, PubMed:23524951, PubMed:24587252, PubMed:32333458, PubMed:33854232, PubMed:33854235, PubMed:33854239). The DCX(AMBRA1) complex specifically mediates the polyubiquitination of target proteins such as BECN1, CCND1, CCND2, CCND3, ELOC and ULK1 (PubMed:23524951, PubMed:33854232, PubMed:33854235, PubMed:33854239). Acts as an upstream master regulator of the transition from G1 to S cell phase: AMBRA1 specifically recognizes and binds phosphorylated cyclin-D (CCND1, CCND2 and CCND3), leading to cyclin-D ubiquitination by the DCX(AMBRA1) complex and subsequent degradation (PubMed:33854232, PubMed:33854235, PubMed:33854239). By controlling the transition from G1 to S phase and cyclin-D degradation, AMBRA1 acts as a tumor suppressor that promotes genomic integrity during DNA replication and counteracts developmental abnormalities and tumor growth (PubMed:33854232, PubMed:33854235, PubMed:33854239). AMBRA1 also regulates the cell cycle by promoting MYC dephosphorylation and degradation independently of the DCX(AMBRA1) complex: acts via interaction with the catalytic subunit of protein phosphatase 2A (PPP2CA), which enhances interaction between PPP2CA and MYC, leading to MYC dephosphorylation and degradation (PubMed:25438055, PubMed:25803737). Acts as a regulator of Cul5-RING (CRL5) E3 ubiquitin-protein ligase complexes by mediating ubiquitination and degradation of Elongin-C (ELOC) component of CRL5 complexes (PubMed:25499913, PubMed:30166453). Acts as a key regulator of autophagy by modulating the BECN1-PIK3C3 complex: controls protein turnover during neuronal development, and regulates normal cell survival and proliferation (PubMed:21358617). In normal conditions, AMBRA1 is tethered to the cytoskeleton via interaction with dyneins DYNLL1 and DYNLL2 (PubMed:20921139). Upon autophagy induction, AMBRA1 is released from the cytoskeletal docking site to induce autophagosome nucleation by mediating ubiquitination of proteins involved in autophagy (PubMed:20921139). The DCX(AMBRA1) complex mediates 'Lys-63'-linked ubiquitination of BECN1, increasing the association between BECN1 and PIK3C3 to promote PIK3C3 activity (By similarity). In collaboration with TRAF6, AMBRA1 mediates 'Lys-63'-linked ubiquitination of ULK1 following autophagy induction, promoting ULK1 stability and kinase activity (PubMed:23524951). Also activates ULK1 via interaction with TRIM32: TRIM32 stimulates ULK1 through unanchored 'Lys-63'-linked polyubiquitin chains (PubMed:31123703). Also acts as an activator of mitophagy via interaction with PRKN and LC3 proteins (MAP1LC3A, MAP1LC3B or MAP1LC3C); possibly by bringing damaged mitochondria onto autophagosomes (PubMed:21753002, PubMed:25215947). Also activates mitophagy by acting as a cofactor for HUWE1; acts by promoting HUWE1-mediated ubiquitination of MFN2 (PubMed:30217973). AMBRA1 is also involved in regulatory T-cells (Treg) differentiation by promoting FOXO3 dephosphorylation independently of the DCX(AMBRA1) complex: acts via interaction with PPP2CA, which enhances interaction between PPP2CA and FOXO3, leading to FOXO3 dephosphorylation and stabilization (PubMed:30513302). May act as a regulator of intracellular trafficking, regulating the localization of active PTK2/FAK and SRC (By similarity). Also involved in transcription regulation by acting as a scaffold for protein complexes at chromatin (By similarity).
  Evidence for the pathway: experimental (PMID:23524951, PMID:30166453, PMID:33854232, PMID:33854235, PMID:33854239)
Member: E3 ubiquitin-protein ligase AMFR, gene AMFR, UniProt Q9UKV5, EC 2.3.2.36
  [E2 ubiquitin-conjugating enzyme]-S-ubiquitinyl-L-cysteine + [acceptor protein]-L-cysteine = [E2 ubiquitin-conjugating enzyme]-L-cysteine + [acceptor protein]-S-ubiquitinyl-L-cysteine. PMID:28604676, PMID:31953408
  Location: Endoplasmic reticulum membrane; Multi-pass membrane protein
  Function: E3 ubiquitin-protein ligase that mediates the polyubiquitination of lysine and cysteine residues on target proteins, such as CD3D, CYP3A4, CFTR, INSIG1, SOAT2/ACAT2 and APOB for proteasomal degradation (PubMed:10456327, PubMed:11724934, PubMed:12670940, PubMed:19103148, PubMed:24424410, PubMed:28604676). Component of a VCP/p97-AMFR/gp78 complex that participates in the final step of endoplasmic reticulum-associated degradation (ERAD) (PubMed:10456327, PubMed:11724934, PubMed:19103148, PubMed:24424410). The VCP/p97-AMFR/gp78 complex is involved in the sterol-accelerated ERAD degradation of HMGCR through binding to the HMGCR-INSIG1 complex at the ER membrane (PubMed:16168377, PubMed:22143767). In addition, interaction of AMFR with AUP1 facilitates interaction of AMFR with ubiquitin-conjugating enzyme UBE2G2 and ubiquitin ligase RNF139, leading to sterol-induced HMGCR ubiquitination (PubMed:23223569). The ubiquitinated HMGCR is then released from the ER into the cytosol for subsequent destruction (PubMed:16168377, PubMed:22143767, PubMed:23223569). In addition to ubiquitination on lysine residues, catalyzes ubiquitination on cysteine residues: together with INSIG1, mediates polyubiquitination of SOAT2/ACAT2 at 'Cys-277', leading to its degradation when the lipid levels are low (PubMed:28604676). Catalyzes ubiquitination and subsequent degradation of INSIG1 when cells are depleted of sterols (PubMed:17043353). Mediates polyubiquitination of INSIG2 at 'Cys-215' in some tissues, leading to its degradation (PubMed:31953408). Also regulates ERAD through the ubiquitination of UBL4A a component of the BAG6/BAT3 complex (PubMed:21636303). Also acts as a scaffold protein to assemble a complex that couples ubiquitination, retranslocation and deglycosylation (PubMed:21636303). Mediates tumor invasion and metastasis as a receptor for the GPI/autocrine motility factor (PubMed:10456327). In association with LMBR1L and UBAC2, negatively regulates the canonical Wnt signaling pathway in the lymphocytes by promoting the ubiquitin-mediated degradation of CTNNB1 and Wnt receptors FZD6 and LRP6 (PubMed:31073040). Regulates NF-kappa-B and MAPK signaling pathways by mediating 'Lys-27'-linked polyubiquitination of TAB3 and promoting subsequent TAK1/MAP3K7 activation (PubMed:36593296). Required for proper lipid homeostasis (PubMed:37119330).
  Evidence for the pathway: experimental (PMID:11724934, PMID:16168377)
Member: Anaphase-promoting complex subunit 1, gene ANAPC1, UniProt Q9H1A4
  Function: Component of the anaphase promoting complex/cyclosome (APC/C), a cell cycle-regulated E3 ubiquitin ligase that controls progression through the cell cycle (PubMed:18485873, PubMed:27120157, PubMed:27509861). APC/C acts by mediating ubiquitination and subsequent degradation of target proteins: it mainly mediates the formation of 'Lys-11'-linked polyubiquitin chains and, to a lower extent, the formation of 'Lys-48'- and 'Lys-63'-linked polyubiquitin chains (PubMed:18485873). APC/C catalyzes assembly of branched 'Lys-11'-/'Lys-48'-linked branched ubiquitin chains on target proteins (PubMed:29033132). APC/C is activated by CDC20 in the metaphase/anaphase transition of the cell cycle, targeting the degradation of cyclin B and securin (PubMed:27120157, PubMed:27509861). APC/C is regulated by the mitotic checkpoint complex (MCC), which inhibits APC/C and delays chromosome segregation (PubMed:27509861).
  Evidence for the pathway: experimental (PMID:18485873, PMID:29033132)
Member: Anaphase-promoting complex subunit 10, gene ANAPC10, UniProt Q9UM13
  Function: Component of the anaphase promoting complex/cyclosome (APC/C), a cell cycle-regulated E3 ubiquitin ligase that controls progression through the cell cycle (PubMed:18485873, PubMed:27120157, PubMed:27509861). APC/C acts by mediating ubiquitination and subsequent degradation of target proteins: it mainly mediates the formation of 'Lys-11'-linked polyubiquitin chains and, to a lower extent, the formation of 'Lys-48'- and 'Lys-63'-linked polyubiquitin chains (PubMed:18485873). APC/C catalyzes assembly of branched 'Lys-11'-/'Lys-48'-linked branched ubiquitin chains on target proteins (PubMed:29033132). APC/C is activated by CDC20 in the metaphase/anaphase transition of cell cycle, targeting the degradation of cyclin B and securin (PubMed:27120157, PubMed:27509861). APC/C is regulated by the mitotic checkpoint complex (MCC), which inhibits APC/C and delays chromosome segregation (PubMed:27509861).
  Evidence for the pathway: experimental (PMID:18485873, PMID:29033132)
Member: Anaphase-promoting complex subunit 11, gene ANAPC11, UniProt Q9NYG5
  Location: Cytoplasm. Nucleus
  Function: Component of the anaphase promoting complex/cyclosome (APC/C), a cell cycle-regulated E3 ubiquitin ligase that controls progression through the cell cycle (PubMed:11739784, PubMed:18485873, PubMed:27120157, PubMed:27509861). Together with ANAPC2, forms the catalytic component of the E3 ubiquitin ligase complex (PubMed:11739784, PubMed:18485873, PubMed:27120157, PubMed:27509861). APC/C acts by mediating ubiquitination and subsequent degradation of target proteins: it mainly mediates the formation of 'Lys-11'-linked polyubiquitin chains and, to a lower extent, the formation of 'Lys-48'- and 'Lys-63'-linked polyubiquitin chains (PubMed:11739784, PubMed:18485873). APC/C catalyzes assembly of branched 'Lys-11'-/'Lys-48'-linked branched ubiquitin chains on target proteins (PubMed:29033132). APC/C is activated by CDC20 in the metaphase/anaphase transition of cell cycle, targeting the degradation of cyclin B and securin (PubMed:27120157, PubMed:27509861). APC/C is regulated by the mitotic checkpoint complex (MCC), which inhibits APC/C and delays chromosome segregation (PubMed:27509861).
  Evidence for the pathway: experimental (PMID:18485873, PMID:29033132)
Member: Anaphase-promoting complex subunit 13, gene ANAPC13, UniProt Q9BS18
  Location: Nucleus
  Function: Component of the anaphase promoting complex/cyclosome (APC/C), a cell cycle-regulated E3 ubiquitin ligase that controls progression through the cell cycle (PubMed:15060174, PubMed:18485873, PubMed:27120157, PubMed:27509861). APC/C acts by mediating ubiquitination and subsequent degradation of target proteins: it mainly mediates the formation of 'Lys-11'-linked polyubiquitin chains and, to a lower extent, the formation of 'Lys-48'- and 'Lys-63'-linked polyubiquitin chains (PubMed:15060174, PubMed:18485873). APC/C catalyzes assembly of branched 'Lys-11'-/'Lys-48'-linked branched ubiquitin chains on target proteins (PubMed:29033132). APC/C is activated by CDC20 in the metaphase/anaphase transition of cell cycle, targeting the degradation of cyclin B and securin (PubMed:27120157, PubMed:27509861). APC/C is regulated by the mitotic checkpoint complex (MCC), which inhibits APC/C and delays chromosome segregation (PubMed:27509861).
  Evidence for the pathway: experimental (PMID:15060174, PMID:18485873, PMID:29033132)
Member: Anaphase-promoting complex subunit 15, gene ANAPC15, UniProt P60006
  Function: Component of the anaphase promoting complex/cyclosome (APC/C), a cell cycle-regulated E3 ubiquitin ligase that controls progression through the cell cycle (PubMed:21926987, PubMed:27120157, PubMed:27509861). APC/C acts by mediating ubiquitination and subsequent degradation of target proteins: it mainly mediates the formation of 'Lys-11'-linked polyubiquitin chains and, to a lower extent, the formation of 'Lys-48'- and 'Lys-63'-linked polyubiquitin chains (PubMed:29033132). APC/C catalyzes assembly of branched 'Lys-11'-/'Lys-48'-linked branched ubiquitin chains on target proteins (PubMed:29033132). APC/C is activated by CDC20 in the metaphase/anaphase transition of cell cycle, targeting the degradation of cyclin B and securin (PubMed:27120157, PubMed:27509861). APC/C is regulated by the mitotic checkpoint complex (MCC), which inhibits APC/C and delays chromosome segregation (PubMed:21926987, PubMed:27509861). Also required for degradation of CDC20 (PubMed:21926987).
  Evidence for the pathway: experimental (PMID:29033132)
Member: Anaphase-promoting complex subunit 16, gene ANAPC16, UniProt Q96DE5
  Location: Cytoplasm. Nucleus. Chromosome, centromere, kinetochore
  Function: Component of the anaphase promoting complex/cyclosome (APC/C), a cell cycle-regulated E3 ubiquitin ligase that controls progression through the cell cycle (PubMed:20360068, PubMed:27120157, PubMed:27509861). APC/C acts by mediating ubiquitination and subsequent degradation of target proteins: it mainly mediates the formation of 'Lys-11'-linked polyubiquitin chains and, to a lower extent, the formation of 'Lys-48'- and 'Lys-63'-linked polyubiquitin chains (PubMed:20360068). APC/C catalyzes assembly of branched 'Lys-11'-/'Lys-48'-linked branched ubiquitin chains on target proteins (PubMed:29033132). APC/C is activated by CDC20 in the metaphase/anaphase transition of cell cycle, targeting the degradation of cyclin B and securin (PubMed:27120157, PubMed:27509861). APC/C is regulated by the mitotic checkpoint complex (MCC), which inhibits APC/C and delays chromosome segregation (PubMed:27509861).
  Evidence for the pathway: experimental (PMID:20360068, PMID:29033132)
Member: Anaphase-promoting complex subunit 2, gene ANAPC2, UniProt Q9UJX6
  Function: Component of the anaphase promoting complex/cyclosome (APC/C), a cell cycle-regulated E3 ubiquitin ligase that controls progression through the cell cycle (PubMed:11739784, PubMed:18485873, PubMed:27120157, PubMed:27509861). Together with the RING-H2 protein ANAPC11, forms the catalytic component of the E3 ubiquitin ligase complex (PubMed:11739784, PubMed:18485873, PubMed:27120157, PubMed:27509861). APC/C acts by mediating ubiquitination and subsequent degradation of target proteins: it mainly mediates the formation of 'Lys-11'-linked polyubiquitin chains and, to a lower extent, the formation of 'Lys-48'- and 'Lys-63'-linked polyubiquitin chains (PubMed:11739784, PubMed:18485873). APC/C catalyzes assembly of branched 'Lys-11'-/'Lys-48'-linked branched ubiquitin chains on target proteins (PubMed:29033132). APC/C is activated by CDC20 in the metaphase/anaphase transition of cell cycle, targeting the degradation of cyclin B and securin (PubMed:27120157, PubMed:27509861). APC/C is regulated by the mitotic checkpoint complex (MCC), which inhibits APC/C and delays chromosome segregation (PubMed:27509861). The CDC20-APC/C complex positively regulates the formation of synaptic vesicle clustering at active zone to the presynaptic membrane in postmitotic neurons (By similarity). CDC20-APC/C-induced degradation of NEUROD2 drives presynaptic differentiation (By similarity).
  Evidence for the pathway: experimental (PMID:29033132)
Member: Anaphase-promoting complex subunit 4, gene ANAPC4, UniProt Q9UJX5
  Location: Nucleus
  Function: Component of the anaphase promoting complex/cyclosome (APC/C), a cell cycle-regulated E3 ubiquitin ligase that controls progression through the cell cycle (PubMed:18485873, PubMed:27120157, PubMed:27509861). APC/C acts by mediating ubiquitination and subsequent degradation of target proteins: it mainly mediates the formation of 'Lys-11'-linked polyubiquitin chains and, to a lower extent, the formation of 'Lys-48'- and 'Lys-63'-linked polyubiquitin chains (PubMed:18485873). APC/C catalyzes assembly of branched 'Lys-11'-/'Lys-48'-linked branched ubiquitin chains on target proteins (PubMed:29033132). APC/C is activated by CDC20 in the metaphase/anaphase transition of cell cycle, targeting the degradation of cyclin B and securin (PubMed:27120157, PubMed:27509861). APC/C is regulated by the mitotic checkpoint complex (MCC), which inhibits APC/C and delays chromosome segregation (PubMed:27509861).
  Evidence for the pathway: experimental (PMID:18485873, PMID:29033132)
Member: Anaphase-promoting complex subunit 5, gene ANAPC5, UniProt Q9UJX4
  Location: Nucleus. Cytoplasm, cytoskeleton, spindle
  Function: Component of the anaphase promoting complex/cyclosome (APC/C), a cell cycle-regulated E3 ubiquitin ligase that controls progression through the cell cycle (PubMed:18485873, PubMed:27120157, PubMed:27509861). APC/C acts by mediating ubiquitination and subsequent degradation of target proteins: it mainly mediates the formation of 'Lys-11'-linked polyubiquitin chains and, to a lower extent, the formation of 'Lys-48'- and 'Lys-63'-linked polyubiquitin chains (PubMed:18485873). APC/C catalyzes assembly of branched 'Lys-11'-/'Lys-48'-linked branched ubiquitin chains on target proteins (PubMed:29033132). APC/C is activated by CDC20 in the metaphase/anaphase transition of cell cycle, targeting the degradation of cyclin B and securin (PubMed:27120157, PubMed:27509861). APC/C is regulated by the mitotic checkpoint complex (MCC), which inhibits APC/C and delays chromosome segregation (PubMed:27509861).
  Evidence for the pathway: experimental (PMID:29033132)
Member: Anaphase-promoting complex subunit 7, gene ANAPC7, UniProt Q9UJX3
  Location: Cytoplasm, cytoskeleton. Nucleus. Cytoplasm, cytoskeleton, spindle
  Function: Component of the anaphase promoting complex/cyclosome (APC/C), a cell cycle-regulated E3 ubiquitin ligase that controls progression through the cell cycle (PubMed:18485873, PubMed:27120157, PubMed:27509861). APC/C acts by mediating ubiquitination and subsequent degradation of target proteins: it mainly mediates the formation of 'Lys-11'-linked polyubiquitin chains and, to a lower extent, the formation of 'Lys-48'- and 'Lys-63'-linked polyubiquitin chains (PubMed:18485873). APC/C catalyzes assembly of branched 'Lys-11'-/'Lys-48'-linked branched ubiquitin chains on target proteins (PubMed:29033132). APC/C is activated by CDC20 in the metaphase/anaphase transition of cell cycle, targeting the degradation of cyclin B and securin (PubMed:27120157, PubMed:27509861). APC/C is regulated by the mitotic checkpoint complex (MCC), which inhibits APC/C and delays chromosome segregation (PubMed:27509861). Has an enzyme-substrate adapter activity mediating the processive ubiquitination of specific substrates (PubMed:34942119). Involved in brain development through the specific ubiquitination and clearance of MKI67 from constitutive heterochromatin after neuronal progenitors exit mitosis (PubMed:34942119).
  Evidence for the pathway: experimental (PMID:29033132)
Member: Ankyrin repeat domain-containing protein 9, gene ANKRD9, UniProt Q96BM1
  Location: Cytoplasmic vesicle. Cytoplasm, cytosol
  Function: Substrate receptor subunit of a cullin-RING superfamily E3 ligase complex (CUL5-based E3 ubiquitin ligase complex) which mediates the ubiquitination and subsequent proteasomal degradation of target proteins (PubMed:30293565). Depending of the metabolic state of the cell, promotes the proteasomal degradation of IMPDH2, the rate-limiting enzyme in GTP biosynthesis or protects IMPDH2 by stabilizing IMPDH2 filaments assembly (PubMed:30293565, PubMed:31337707). Implicated in different cellular processes, like copper homeostasis and cell proliferation (PubMed:24522796, PubMed:30293565).
  Evidence for the pathway: curator inference (PMID:30293565)
Member: Amyloid protein-binding protein 2, gene APPBP2, UniProt Q92624
  Regulation: E3 ubiquitin-protein ligase activity of the CRL2(APPBP2) complex is inhibited by APP.
  Location: Nucleus. Cytoplasm, cytoskeleton. Membrane; Peripheral membrane protein
  Function: Substrate-recognition component of a Cul2-RING (CRL2) E3 ubiquitin-protein ligase complex of the DesCEND (destruction via C-end degrons) pathway, which recognizes a C-degron located at the extreme C terminus of target proteins, leading to their ubiquitination and degradation (PubMed:29775578, PubMed:29779948, PubMed:37844242). The C-degron recognized by the DesCEND pathway is usually a motif of less than ten residues and can be present in full-length proteins, truncated proteins or proteolytically cleaved forms (PubMed:29775578, PubMed:29779948, PubMed:37844242). The CRL2(APPBP2) complex specifically recognizes proteins with a -Arg-Xaa-Xaa-Gly degron at the C-terminus, leading to their ubiquitination and degradation (PubMed:29775578, PubMed:29779948, PubMed:37844242). The CRL2(APPBP2) complex mediates ubiquitination and degradation of truncated SELENOV selenoproteins produced by failed UGA/Sec decoding, which end with a -Arg-Xaa-Xaa-Gly degron (PubMed:26138980, PubMed:37844242). The CRL2(APPBP2) complex negatively regulates beige adipocyte differentiation by mediating ubiquitination and degradation of PRDM16 (By similarity). May play a role in intracellular protein transport: may be involved in the translocation of APP along microtubules toward the cell surface (PubMed:9843960).
  Evidence for the pathway: experimental (PMID:29775578, PMID:29779948, PMID:37844242)
Member: Apoptosis-resistant E3 ubiquitin protein ligase 1, gene AREL1, UniProt O15033, EC 2.3.2.26
  S-ubiquitinyl-[E2 ubiquitin-conjugating enzyme]-L-cysteine + [acceptor protein]-L-lysine = [E2 ubiquitin-conjugating enzyme]-L-cysteine + N(6)-ubiquitinyl-[acceptor protein]-L-lysine. PMID:23479728, PMID:25752577
  Function: E3 ubiquitin-protein ligase that catalyzes 'Lys-11'- or 'Lys-33'-linked polyubiquitin chains, with some preference for 'Lys-33' linkages (PubMed:25752577). E3 ubiquitin-protein ligases accept ubiquitin from an E2 ubiquitin-conjugating enzyme in the form of a thioester and then directly transfers the ubiquitin to targeted substrates (PubMed:23479728, PubMed:31578312). Ubiquitinates SEPTIN4, DIABLO/SMAC and HTRA2 in vitro (PubMed:23479728). Modulates pulmonary inflammation by targeting SOCS2 for ubiquitination and subsequent degradation by the proteasome (PubMed:31578312).
  Evidence for the pathway: experimental (PMID:23479728, PMID:25752577)
Member: E3 ubiquitin-protein ligase ARIH1, gene ARIH1, UniProt Q9Y4X5, EC 2.3.2.31
  [E2 ubiquitin-conjugating enzyme]-S-ubiquitinyl-L-cysteine + [acceptor protein]-L-lysine = [E2 ubiquitin-conjugating enzyme]-L-cysteine + [acceptor protein]-N(6)-ubiquitinyl-L-lysine. PMID:15236971, PMID:21532592, PMID:27565346
  Regulation: Autoinhibited by the ariadne domain, which masks the second RING-type zinc finger that contains the active site and inhibits the E3 activity (PubMed:23707686). Inhibition is relieved upon binding to neddylated cullin-RING ubiquitin ligase complexes, which activate the E3 ligase activity of ARIH1 (PubMed:24076655, PubMed:27565346).
  Location: Cytoplasm. Nucleus. Nucleus, Cajal body
  Function: E3 ubiquitin-protein ligase, which catalyzes ubiquitination of target proteins together with ubiquitin-conjugating enzyme E2 UBE2L3 (PubMed:15236971, PubMed:21532592, PubMed:23707686, PubMed:24076655, PubMed:27565346, PubMed:37870100, PubMed:39116872). Acts as an atypical E3 ubiquitin-protein ligase by working together with cullin-RING ubiquitin ligase (CRL) complexes and initiating ubiquitination of CRL substrates: associates with CRL complexes and specifically mediates addition of the first ubiquitin on CRLs targets (PubMed:27565346). The initial ubiquitin is then elongated by CDC34/UBE2R1 and UBE2R2 (PubMed:27565346). E3 ubiquitin-protein ligase activity is activated upon binding to neddylated cullin-RING ubiquitin ligase complexes (PubMed:24076655, PubMed:27565346, PubMed:39116872). Plays a role in protein translation in response to DNA damage by mediating ubiquitination of EIF4E2, the consequences of EIF4E2 ubiquitination are however unclear (PubMed:25624349). According to a report, EIF4E2 ubiquitination leads to promote EIF4E2 cap-binding and protein translation arrest (PubMed:25624349). According to another report EIF4E2 ubiquitination leads to its subsequent degradation (PubMed:14623119). Acts as the ligase involved in ISGylation of EIF4E2 (PubMed:17289916). In vitro, controls the degradation of the LINC (LInker of Nucleoskeleton and Cytoskeleton) complex member SUN2 and may therefore have a role in the formation and localization of the LINC complex, and as a consequence, nuclear subcellular localization and nuclear morphology (PubMed:29689197). ARIH1 is also able to catalyze ubiquitination of serine and threonine residues on target proteins via oxyester linkages, as well as ubiquitination of the 6-hydroxy group N-acetylglucosamine (GlcNAc) residue carbohydrates (PubMed:37870100, PubMed:39116872). In the absence of NGLY1, the SCF(FBXO6) complex recognizes and binds N-linked glycans associated with NFE2L1/NRF1 glycoprotein and recruits ARHI1: ARHI1 and UBE2L3 then ubiquitinate (1) GlcNAc residues generated by ENGASE from the N-glycans on NFE2L1/NRF1 and (2) serine and threonine residues of NFE2L1/NRF1, preventing NFE2L1/NRF1 activation (PubMed:39116872).
  Evidence for the pathway: experimental (PMID:37870100, PMID:39116872)
Member: E3 ubiquitin-protein ligase ARIH2, gene ARIH2, UniProt O95376, EC 2.3.2.31
  [E2 ubiquitin-conjugating enzyme]-S-ubiquitinyl-L-cysteine + [acceptor protein]-L-lysine = [E2 ubiquitin-conjugating enzyme]-L-cysteine + [acceptor protein]-N(6)-ubiquitinyl-L-lysine. PMID:16118314, PMID:17646546, PMID:19340006, PMID:33268465
  Regulation: Autoinhibited by the ariadne domain, which masks the second RING-type zinc finger that contains the active site and inhibits the E3 activity (PubMed:34518685). Inhibition is relieved upon binding to neddylated cullin-RING ubiquitin ligase complexes, which activate the E3 ligase activity of ARIH1 (PubMed:24076655, PubMed:33268465, PubMed:34518685).
  Location: Nucleus. Cytoplasm
  Function: E3 ubiquitin-protein ligase, which catalyzes ubiquitination of target proteins together with ubiquitin-conjugating enzyme E2 UBE2L3 (PubMed:16118314, PubMed:17646546, PubMed:19340006, PubMed:24076655, PubMed:33268465, PubMed:34518685, PubMed:38418882). Acts as an atypical E3 ubiquitin-protein ligase by working together with cullin-5-RING ubiquitin ligase complex (ECS complex, also named CRL5 complex) and initiating ubiquitination of ECS substrates: associates with ECS complex and specifically mediates addition of the first ubiquitin on ECS targets (PubMed:33268465, PubMed:34518685, PubMed:38418882). The initial ubiquitin is then elongated (PubMed:33268465). E3 ubiquitin-protein ligase activity is activated upon binding to neddylated form of the cullin-5 (CUL5) component of the ECS complex (PubMed:24076655). Together with the ECS(ASB9) complex, catalyzes ubiquitination of CKB (PubMed:33268465). Promotes ubiquitination of DCUN1D1 (PubMed:30587576). Mediates 'Lys-6', 'Lys-48'- and 'Lys-63'-linked polyubiquitination (PubMed:16118314, PubMed:17646546, PubMed:19340006). May play a role in myelopoiesis (PubMed:19340006).
  Function: (Microbial infection) Following infection by HIV-1 virus, acts together with a cullin-5-RING E3 ubiquitin-protein ligase complex (ECS complex) hijacked by the HIV-1 Vif protein, to catalyze ubiquitination and degradation of APOBEC3F and APOBEC3G.
  Evidence for the pathway: experimental (PMID:16118314, PMID:17646546, PMID:19340006, PMID:30587576, PMID:33268465, PMID:34518685)
Member: Armadillo repeat-containing protein 5, gene ARMC5, UniProt Q96C12
  Location: Nucleus. Chromosome. Cytoplasm
  Function: Substrate-recognition component of a BCR (BTB-CUL3-RBX1) E3 ubiquitin ligase complex that terminates RNA polymerase II (Pol II) transcription in the promoter-proximal region of genes (PubMed:39504960, PubMed:39667934). The BCR(ARMC5) complex provides a quality checkpoint during transcription elongation by driving premature transcription termination of transcripts that are unfavorably configured for transcriptional elongation: the BCR(ARMC5) complex acts by mediating ubiquitination of Pol II subunit POLR2A phosphorylated at 'Ser-5' of the C-terminal domain (CTD), leading to POLR2A degradation (PubMed:35687106, PubMed:38225631, PubMed:39504960, PubMed:39667934). The BCR(ARMC5) complex acts in parallel of the integrator complex and is specific for RNA Pol II originating from the promoter-proximal zone: it does not ubiquitinate elongation-stalled RNA Pol II (PubMed:39667934). The BCR(ARMC5) complex also acts as a regulator of fatty acid desaturation by mediating ubiquitination and degradation of SCAP-free SREBF1 and SREBF2 (PubMed:35862218). Involved in fetal development, T-cell function and adrenal gland growth homeostasis (PubMed:24283224, PubMed:28676429). Plays a role in steroidogenesis, modulates steroidogenic enzymes expression and cortisol production (PubMed:24283224, PubMed:28676429).
  Evidence for the pathway: experimental (PMID:35687106, PMID:38225631, PMID:39504960, PMID:39667934)
Member: Ankyrin repeat and SOCS box protein 1, gene ASB1, UniProt Q9Y576
  Location: Cytoplasm
  Function: Probable substrate-recognition component of a SCF-like ECS (Elongin-Cullin-SOCS-box protein) E3 ligase complex which mediates the ubiquitination and subsequent proteasomal degradation of target proteins (PubMed:16325183). Mediates Notch-induced ubiquitination and degradation of TCF3/E2A and JAK2 (PubMed:21119685). Functions as a tumor suppressor by enhancing CHCHD3 'Lys-48'-linked ubiquitination, leading to inhibition of the CHCHD3/ROS signaling pathway (PubMed:39113857). Suppresses TAB2-linked 'Lys-48' polyubiquitination and consequently facilitates the initiation of NF-kappa-B and MAPK signaling cascades (PubMed:33431678). May play a role in testis development (By similarity).
Member: Ankyrin repeat and SOCS box protein 10, gene ASB10, UniProt Q8WXI3
  Location: Cytoplasm. Nucleus
  Function: May be a substrate-recognition component of a SCF-like ECS (Elongin-Cullin-SOCS-box protein) E3 ubiquitin-protein ligase complex which mediates the ubiquitination and subsequent proteasomal degradation of target proteins.
Member: Ankyrin repeat and SOCS box protein 11, gene ASB11, UniProt Q8WXH4
  Location: Endoplasmic reticulum
  Function: Substrate-recognition component of a cullin-5-RING E3 ubiquitin-protein ligase complex (ECS complex, also named CRL5 complex), which mediates the ubiquitination and subsequent proteasomal degradation of target proteins, such as BIK, DIRAS2 and RPN1 (PubMed:24337577, PubMed:31387940, PubMed:38574733). The ECS(ASB11) complex acts as a regulator of the endoplasmic reticulum unfolded protein response by mediating ubiquitination and degradation of BIK (PubMed:31387940).
  Evidence for the pathway: experimental (PMID:24337577, PMID:31387940, PMID:38574733)
Member: Ankyrin repeat and SOCS box protein 12, gene ASB12, UniProt Q8WXK4
  Function: Probable substrate-recognition component of a SCF-like ECS (Elongin-Cullin-SOCS-box protein) E3 ubiquitin-protein ligase complex which mediates the ubiquitination and subsequent proteasomal degradation of target proteins.
Member: Ankyrin repeat and SOCS box protein 13, gene ASB13, UniProt Q8WXK3
  Function: May be a substrate-recognition component of a SCF-like ECS (Elongin-Cullin-SOCS-box protein) E3 ubiquitin-protein ligase complex which mediates the ubiquitination and subsequent proteasomal degradation of target proteins.
Member: Ankyrin repeat and SOCS box protein 14, gene ASB14, UniProt A6NK59
  Function: May be a substrate-recognition component of a SCF-like ECS (Elongin-Cullin-SOCS-box protein) E3 ubiquitin-protein ligase complex which mediates the ubiquitination and subsequent proteasomal degradation of target proteins. Plays a role in the inhibition of cardiomyocyte nuclear proliferation by mediating the ubiquitination and degradation of MAPRE2.
Member: Ankyrin repeat and SOCS box protein 15, gene ASB15, UniProt Q8WXK1
  Function: May be a substrate-recognition component of a SCF-like ECS (Elongin-Cullin-SOCS-box protein) E3 ubiquitin-protein ligase complex which mediates the ubiquitination and subsequent proteasomal degradation of target proteins.
Member: Ankyrin repeat and SOCS box protein 16, gene ASB16, UniProt Q96NS5
  Function: May be a substrate-recognition component of a SCF-like ECS (Elongin-Cullin-SOCS-box protein) E3 ubiquitin-protein ligase complex which mediates the ubiquitination and subsequent proteasomal degradation of target proteins.
Member: Ankyrin repeat and SOCS box protein 17, gene ASB17, UniProt Q8WXJ9
  Function: May be a substrate-recognition component of a SCF-like ECS (Elongin-Cullin-SOCS-box protein) E3 ubiquitin-protein ligase complex which mediates the ubiquitination and subsequent proteasomal degradation of target proteins.
Member: Ankyrin repeat and SOCS box protein 18, gene ASB18, UniProt Q6ZVZ8
  Function: May be a substrate-recognition component of a SCF-like ECS (Elongin-Cullin-SOCS-box protein) E3 ubiquitin-protein ligase complex which mediates the ubiquitination and subsequent proteasomal degradation of target proteins.
Member: Ankyrin repeat and SOCS box protein 2, gene ASB2, UniProt Q96Q27
  Location: Cytoplasm, cytoskeleton, stress fiber. [Isoform 1]: Cytoplasm, myofibril, sarcomere, Z line
  Function: Substrate-recognition component of a SCF-like ECS (Elongin-Cullin-SOCS-box protein) E3 ubiquitin-protein ligase complex which mediates the ubiquitination and subsequent proteasomal degradation of target proteins (PubMed:15590664, PubMed:16325183). Mediates Notch-induced ubiquitination and degradation of substrates including TCF3/E2A and JAK2 (PubMed:21119685). Required during embryonic heart development for complete heart looping (By similarity). Required for cardiomyocyte differentiation (PubMed:32179481). Specifically promotes the ubiquitination of SMAD9 and targets it for proteasomal degradation, leading to avoid excessive accumulation of SMAD9 (PubMed:34845242). Plays a role in the regulation of NK-cell migration by modulating protein levels of filamin A/FLNA via regulation of its ubiquitination and proteasome degradation (By similarity).
  Function: [Isoform 1]: Involved in myogenic differentiation and targets filamin FLNB for proteasomal degradation but not filamin FLNA (PubMed:19300455). Also targets DES for proteasomal degradation (By similarity). Acts as a negative regulator of skeletal muscle mass (By similarity).
  Function: [Isoform 2]: Targets filamins FLNA and FLNB for proteasomal degradation (PubMed:21737450, PubMed:22916308, PubMed:24044920, PubMed:24052262). This leads to enhanced adhesion of hematopoietic cells to fibronectin (PubMed:21737450). Required for FLNA degradation in immature cardiomyocytes which is necessary for actin cytoskeleton remodeling, leading to proper organization of myofibrils and function of mature cardiomyocytes (By similarity). Required for degradation of FLNA and FLNB in immature dendritic cells (DC) which enhances immature DC migration by promoting DC podosome formation and DC-mediated degradation of the extracellular matrix (By similarity). Does not promote proteasomal degradation of tyrosine-protein kinases JAK1 or JAK2 in hematopoietic cells (PubMed:22916308).
Member: Ankyrin repeat and SOCS box protein 3, gene ASB3, UniProt Q9Y575
  Location: Cytoplasm
  Function: Probable substrate-recognition component of a SCF-like ECS (Elongin-Cullin-SOCS-box protein) E3 ubiquitin-protein ligase complex which mediates the ubiquitination and subsequent proteasomal degradation of target proteins. Recognizes TNFRSF1B (PubMed:15899873). Plays a role in the down-regulation of antiviral innate immunity by targeting MAVS for ubiquitin-proteasomal degradation (PubMed:39266719). Also destabilizes TRAF6 by enhancing its 'Lys-48'-linked polyubiquitination (PubMed:39162488).

Pathway: protein ubiquitination (protein modification) in Homo sapiens (Human). (part 1 of 13)
